Diap2 (Death-associated inhibitor of apoptosis 2)
Drosophila melanogaster, UbiBrowser, known E3 ligase substrates

E3 family: RING

Substrates (1):
- Diap1 (Death-associated inhibitor of apoptosis 1): PMID 22199232
